Candidate Homo sapiens genes, from OCR of the figure and alias matching: CCND1, PIK3CB, CCNE1, ERBB2, PIK3R5, PIK3R4, EGFR, PIK3R6, PIK3R3, ERBB3, PIK3CG, CCNE2, ERBB4, PIK3CD, PIK3CA

Caption: LMO4 is an essential intermediate of ErbB2-induced proliferation. LMO4 is target of ErbB2 signaling that induces proliferation. This pathway begins with ErbB2 regulation of PI3K activity, which controls expression of the transcriptional modulator LMO4 and ultimately leads to induction of cullin-3 gene expression. Cullin-3 in turn modulates cell cycle progression through G2/M. By regulating progression through G2/M, LMO4 also indirectly regulates expression of the G1 cyclins, Cyclin D1 and Cyclin E.
Paper: LMO4 is an essential mediator of ErbB2/HER2/Neu-induced breast cancer cell cycle progression. ME Montañez-Wiscovich, et al. Oncogene. 2009 Oct 15;28(41):3608-3618. PMC2762490, F7
Pathway figure: LMO4 is an essential intermediate of ErbB2-induced proliferation
